Pathway figure: NFKB in Ageing and Age-Related Diseases: Lessons from Genetically Modified Mouse Models
Paper: Role of NF-κB in Ageing and Age-Related Diseases: Lessons from Genetically Modified Mouse Models. Verónica A. García-García, et al. Cells. 2021 Aug;10(8):1906. PMC8394846, F1
Automatic matches of the figure's words to Homo sapiens gene names (unchecked): LTB, REL, RELB, BCL3, CYLD
Automatic matches of the figure's words to Mus musculus gene names (unchecked): Ltb, Rel, Relb, Bcl3, Cyld

Caption: Main signaling pathways of NF-κB activation. In the classical pathway, the IKK complex is activated in response to different molecules such as the pro-inflammatory cytokines TNF-α and IL-1β, or lipopolysaccharides (LPS), followed by phosphorylation and degradation of the NF-κB inhibitor IκBα, the release of the dimers of NF-κB and their translocation into the nucleus, where they induce the transcription of multiple NF-κB target genes. The activation of NF-κB through the alternative pathway depends on IKKα homodimers. It is activated in response to cytokines such as lymphotoxin β (LTβ), the B-cell activating factor (BAFF), or the CD40 ligand. NIK kinase phosphorylates and activates IKKα leading to the processing of p100 and the formation of the heterodimer RELB/p52, which enters the nucleus and regulates the transcription of target genes. In the atypical pathway of NF-κB activation described in keratinocytes, in response to TPA or UV light, CYLD translocates from the cytoplasm to the perinuclear region where it deubiquitinates BCL3 and prevents nuclear accumulation of p50/BCL3 or p52/BCL3, thereby inhibiting the activation of NF-kB.
